An enzyme

[Reaction]
L-galactonate + NADP+ = D-galacturonate + NADPH + H+

[Reactions in KEGG]
L-Galactonate + NADP+ <=> D-Galacturonate + NADPH + H+ (R07676)

[Substrates]
L-galactonate; NADP+

[Products]
D-galacturonate; NADPH; H+

[Pathways]
Pentose and glucuronate interconversions (map00040)
Ascorbate and aldarate metabolism (map00053)
Metabolic pathways (map01100)

This enzyme is D-galacturonate reductase.
EC 1.1.1.365
Class: Oxidoreductases > Acting on the CH-OH group of donors > With NAD+ or NADP+ as acceptor
Systematic name: L-galactonate:NADP+ oxidoreductase
Also called: GalUR; gar1 (gene name)

[Comment]
The enzyme from plants is involved in ascorbic acid (vitamin C) biosynthesis [1,2]. The enzyme from the fungus Trichoderma reesei (Hypocrea jecorina) is involved in a eukaryotic degradation pathway of D-galacturonate. It is also active with D-glucuronate and glyceraldehyde [3]. Neither enzyme shows any activity with NADH.

[Orthologs]
D-galacturonate reductase (gar1, K19634)
D-galacturonate reductase (GALUR, K19642)

[History]
EC 1.1.1.365 created 2013

[References]
ISHERWOOD FA and MAPSON LW. Biological synthesis of ascorbic acid: the conversion of derivatives of D-galacturonic acid into L-ascorbic acid by plant extracts. Biochem J 64:13-22 (1956) PMID:13363799
Agius F et al. Engineering increased vitamin C levels in plants by overexpression of a D-galacturonic acid reductase. Nat Biotechnol 21:177-81 (2003) PMID:12524550
Kuorelahti S et al. Identification in the mold Hypocrea jecorina of the first fungal D-galacturonic acid reductase. Biochemistry 44:11234-40 (2005) PMID:16101307
Martens-Uzunova ES and Schaap PJ. An evolutionary conserved d-galacturonic acid metabolic pathway operates across filamentous fungi capable of pectin degradation. Fungal Genet Biol 45:1449-57 (2008) PMID:18768163
